Organism: Clostridium botulinum (strain ATCC 19397 / Type A)

Member: Phosphate acyltransferase, gene plsX (CLB_2321), UniProt A7FW21, EC 2.3.1.274
  a fatty acyl-[ACP] + phosphate = an acyl phosphate + holo-[ACP] [RHEA:42292]
  Location: Cytoplasm
  Function: Catalyzes the reversible formation of acyl-phosphate (acyl-PO(4)) from acyl-[acyl-carrier-protein] (acyl-ACP). This enzyme utilizes acyl-ACP as fatty acyl donor, but not acyl-CoA.
  Evidence for the pathway: by sequence model

Pathway: phospholipid metabolism (lipid metabolism) in Clostridium botulinum (strain ATCC 19397 / Type A).
